Cesium-137
Rattus norvegicus, Comparative Toxicogenomics Database, MeSH C000614989

Effects on cell and tissue processes:
- [Cesium-137 results in increased positive regulation of response to gamma radiation] which results in increased acetylcholine metabolic process, in Brain (PMID 35648353)
- [[Cesium-137 results in increased positive regulation of response to gamma radiation] which results in increased acetylcholine metabolic process] which results in decreased abundance of Acetylcholine, in Brain (PMID 35648353)
- [Cesium-137 results in increased positive regulation of response to gamma radiation] which results in decreased ammonium homeostasis, in Serum (PMID 35648353)
- [[Cesium-137 results in increased positive regulation of response to gamma radiation] which results in decreased ammonium homeostasis] which results in increased abundance of Ammonium Compounds, in Serum (PMID 35648353)
- Betaine inhibits the reaction [[Cesium-137 results in increased response to gamma radiation] which results in increased DNA modification], in Liver (PMID 30311401)
- Betaine inhibits the reaction [[[Cesium-137 results in increased response to gamma radiation] which results in increased DNA modification] which results in increased abundance of 8-Hydroxy-2'-Deoxyguanosine], in Liver (PMID 30311401)
- [Cesium-137 results in increased response to gamma radiation] which results in increased DNA modification, in Liver (PMID 30311401)
- [[Cesium-137 results in increased response to gamma radiation] which results in increased DNA modification] which results in increased abundance of 8-Hydroxy-2'-Deoxyguanosine, in Liver (PMID 30311401)
- Betaine inhibits the reaction [[Cesium-137 results in increased response to gamma radiation] which results in decreased glutathione derivative biosynthetic process], in Liver (PMID 30311401)
- [Cesium-137 results in increased response to gamma radiation] which results in decreased glutathione derivative biosynthetic process, in Liver (PMID 30311401)
- Betaine inhibits the reaction [[Cesium-137 results in increased response to gamma radiation] which results in increased glutathione metabolic process], in Liver (PMID 30311401)
- Betaine inhibits the reaction [[[Cesium-137 results in increased response to gamma radiation] which results in increased glutathione metabolic process] which results in decreased abundance of Glutathione], in Liver (PMID 30311401)
- [Cesium-137 results in increased positive regulation of response to gamma radiation] which results in increased glutathione metabolic process, in Brain (PMID 35648353)
- [[Cesium-137 results in increased positive regulation of response to gamma radiation] which results in increased glutathione metabolic process] which results in decreased abundance of Glutathione, in Brain (PMID 35648353)
- [Cesium-137 results in increased response to gamma radiation] which results in increased glutathione metabolic process, in Liver (PMID 30311401)
- [[Cesium-137 results in increased response to gamma radiation] which results in increased glutathione metabolic process] which results in decreased abundance of Glutathione, in Liver (PMID 30311401)
- Betaine inhibits the reaction [[Cesium-137 results in increased response to gamma radiation] which results in increased lipid oxidation], in Liver (PMID 30311401)
- Betaine inhibits the reaction [[[Cesium-137 results in increased response to gamma radiation] which results in increased lipid oxidation] which results in increased abundance of Malondialdehyde], in Liver (PMID 30311401)
- [Cesium-137 results in increased positive regulation of response to gamma radiation] which results in increased lipid oxidation, in Brain (PMID 35648353)
- [[Cesium-137 results in increased positive regulation of response to gamma radiation] which results in increased lipid oxidation] which results in increased abundance of Malondialdehyde, in Brain (PMID 35648353)
- [Cesium-137 results in increased response to gamma radiation] which results in increased lipid oxidation, in Liver (PMID 30311401)
- [[Cesium-137 results in increased response to gamma radiation] which results in increased lipid oxidation] which results in increased abundance of Malondialdehyde, in Liver (PMID 30311401)
- [Cesium-137 results in increased positive regulation of response to gamma radiation] which results in increased positive regulation of apoptotic process, in Neocortex (PMID 35648353)
- [Cesium-137 results in increased positive regulation of response to gamma radiation] which results in increased positive regulation of apoptotic process, in Hippocampus (PMID 35648353)
- Cesium-137 results in increased positive regulation of response to gamma radiation, in Liver (PMID 35648353)
- Cesium-137 results in increased positive regulation of response to gamma radiation, in Brain (PMID 35648353)
- [Cesium-137 results in increased positive regulation of response to gamma radiation] which results in decreased expression of BCL2 mRNA, in Brain (PMID 35648353)
- [Cesium-137 results in increased positive regulation of response to gamma radiation] which results in decreased expression of HMOX1 mRNA, in Brain (PMID 35648353)
- [Cesium-137 results in increased positive regulation of response to gamma radiation] which results in decreased expression of IL10 protein, in Brain (PMID 35648353)
- [Cesium-137 results in increased positive regulation of response to gamma radiation] which results in decreased expression of NFE2L2 mRNA, in Brain (PMID 35648353)
- [Cesium-137 results in increased positive regulation of response to gamma radiation] which results in decreased protein secretion, in Serum (PMID 35648353)
- [Cesium-137 results in increased positive regulation of response to gamma radiation] which results in increased expression of APP protein modified form, in Brain (PMID 35648353)
- [Cesium-137 results in increased positive regulation of response to gamma radiation] which results in increased expression of CASP3 mRNA, in Brain (PMID 35648353)
- [Cesium-137 results in increased positive regulation of response to gamma radiation] which results in increased expression of GFAP protein, in Brain (PMID 35648353)
- [Cesium-137 results in increased positive regulation of response to gamma radiation] which results in increased expression of IL6 protein, in Brain (PMID 35648353)
- [Cesium-137 results in increased positive regulation of response to gamma radiation] which results in increased expression of MAPT protein, in Brain (PMID 35648353)
- [Cesium-137 results in increased positive regulation of response to gamma radiation] which results in increased expression of RELA protein, in Brain (PMID 35648353)
- Betaine inhibits the reaction [[Cesium-137 results in increased response to gamma radiation] which results in increased protein oxidation], in Liver (PMID 30311401)
- [Cesium-137 results in increased response to gamma radiation] which results in increased protein oxidation, in Liver (PMID 30311401)
- Betaine inhibits the reaction [[Cesium-137 results in increased response to gamma radiation] which results in decreased activity of CAT protein], in Liver (PMID 30311401)
- Betaine inhibits the reaction [[Cesium-137 results in increased response to gamma radiation] which results in increased expression of CASP3 protein], in Liver (PMID 30311401)
- Betaine inhibits the reaction [[Cesium-137 results in increased response to gamma radiation] which results in increased expression of CYP21A1 protein], in Liver (PMID 30311401)
- Cesium-137 results in increased response to gamma radiation, in Liver (PMID 30311401)
- [Cesium-137 results in increased response to gamma radiation] which results in decreased activity of CAT protein, in Liver (PMID 30311401)
- [Cesium-137 results in increased response to gamma radiation] which results in increased expression of CASP3 protein, in Liver (PMID 30311401)
- [Cesium-137 results in increased response to gamma radiation] which results in increased expression of CYP21A1 protein, in Liver (PMID 30311401)
